Curated chemical-gene interactions, Comparative Toxicogenomics Database
Organism: Homo sapiens

The compound affects the expression of mRNA:
- AASDHPPT, ABCA3, ABCC5, ABCE1, ABCF1, ABHD8, ABL1, ABLIM1, ABR, ABTB3, ACACA, ACADM, ACOT13, ACTA2, ACTB, ACTG1, ACTN4, ACTR2, ACTR6, ADA, ADAMTS1, ADAMTSL2, ADAR, ADARB1, ADCY3, ADCY6, ADD3, ADGRE5, ADGRL1, ADK, ADM, ADNP2, ADSS2, AFG2B, AFG3L2, AFMID, AGAP1, AGBL5, AGL, AGO2, AGPAT4, AGPS, AIG1, AK1, AK3, AKAP11, AKAP13, AKAP17A, AKR7A2, AKT1, ALDH3A2, ALDH6A1, ALG8, AMD1, AMFR, AMH, AMMECR1L, AMY1A, AMY1C, ANAPC1, ANAPC10, ANAPC11, ANAPC4, ANKFY1, ANKRA2, ANKRD11, ANKRD13D, ANKRD30B, ANKRD39, ANKRD46, ANKRD54, ANKS1A, ANLN, AP1B1, AP1S2, AP3D1, AP3M1, APAF1, APBA3, APOO, APTX, ARFGAP1, ARFGAP2, ARFGEF1, ARHGAP1, ARHGAP17, ARHGAP23, ARHGEF10, ARHGEF18, ARHGEF7, ARID3A, ARID3B, ARID4B, ARID5B, ARK2C, ARL3, ARL6IP5, ARMC1, ARMC7, ARMCX2, ARNT2, ARRDC3, ASB1, ASB3, ASB6, ASB8, ASCC3, ASCL1, ASIC1, ASNSD1, ASPSCR1, ASXL1, ASXL2, ATAD2, ATF5, ATG16L1, ATG4B, ATM, ATP1A1, ATP1B1, ATP1B3, ATP6V0A1, ATP6V0A2, ATP6V0E1, ATP6V1B1, ATP6V1D, ATP6V1E2, ATP8B2, ATP9A, ATPAF1, ATRN, AURKA, AUTS2, AXIN1, B2M, B3GALNT1, B4GALT4, BAG6, BAMBI, BANP, BAZ1A, BBS2, BBX, BCAP29, BCAR1, BCAS4, BCDIN3D, BCL11A, BCLAF1, BEGAIN (PMID 21179406)
- BEX2, BEX3, BFAR, BICRA, BIRC2, BIRC5, BLOC1S5, BMPR2, BOLA3, BPHL, BRCA1, BRD7, BRI3BP, BRPF1, BRPF3, BRWD1, BSN, BTAF1, BTBD10, BTBD7, BTN2A1, BUB1, BUB3, CABYR, CALD1, CAMK2G, CAMSAP1, CAMTA1, CAP2, CAPRIN1, CASP3, CASTOR3P, CAT, CATSPER2, CBL, CBR4, CBX1, CBX2, CCDC102A, CCDC117, CCDC136, CCDC14, CCDC15, CCDC25, CCDC28B, CCDC32, CCDC34, CCDC6, CCDC77, CCN1, CCNC, CCNF, CCNG1, CCNL1, CCNQ, CCP110, CCT7, CD151, CD2BP2, CD44, CD63, CDC26, CDC34, CDC42EP3, CDC7, CDCA3, CDCA4, CDK1, CDK20, CDK5RAP2, CDK6, CDKAL1, CDKN1A, CDKN3, CDR2L, CDT1, CEBPB, CEBPG, CELF3, CELSR3, CEND1, CENPA, CENPE, CENPL, CENPM, CEP131, CEP41, CEP55, CEPT1, CERK, CERT1, CETN3, CGGBP1, CHCHD3, CHCHD5, CHD1, CHD4, CHD8, CHEK1, CHFR, CHGA, CHGB, CHKA, CHM, CHMP4A, CHPF2, CHST3, CIAPIN1, CIC, CIRBP, CISD1, CKAP2, CKAP2L, CKLF, CKS2, CLCC1, CLCN6, CLCN7, CLDN12, CLDND1, CLEC11A, CLEC16A, CLIC4, CLIP2, CLSTN1, CMBL, CMPK1, CNEP1R1, CNIH1, CNIH4, CNOT1, CNOT4, CNOT7, CNPY4, CNTNAP2, COL4A1, COL4A2, COL5A1, COLEC11, COPG2, COPS4, COPS5, COX15, COX17, COX19, COX7B, CPSF1, CPSF4, CPXM1, CRAMP1 (PMID 21179406)
- CRELD1, CRIPT, CRLF3, CRLS1, CRTAP, CRY1, CRYZ, CSF2RA, CSNK1G1, CSNK1G3, CSNK2A2, CSRNP2, CSRP1, CSTF3, CTBP1, CTDSP2, CTDSPL, CTNNBIP1, CTNS, CTPS2, CTSF, CTSV, CUL4A, CWC27, CX3CL1, CXCL8, CXXC5, CYB5A, CYB5R4, CYFIP1, CYFIP2, CYP4V2, CYTH1, CYTL1, DACT3, DAG1, DAGLB, DARS2, DBH, DBT, DCAF7, DCLK1, DCN, DCP1A, DCP2, DCPS, DCTN6, DCUN1D1, DCUN1D3, DCUN1D5, DCXR, DDIT4, DDR2, DDX10, DDX17, DDX18, DDX24, DDX42, DDX55, DDX59, DEAF1, DECR1, DECR2, DEDD2, DENND4C, DENND6B, DENR, DET1, DFFB, DGCR2, DGCR8, DGKQ, DHRS1, DHX16, DHX30, DHX36, DHX40, DHX9, DIABLO, DIMT1, DIP2B, DIP2C, DIS3L, DLAT, DLG4, DLGAP4, DLGAP5, DLK1, DLST, DMAC2L, DNAAF10, DNAAF5, DNAJA1, DNAJA3, DNAJB1, DNAJB14, DNAJB2, DNAJB6, DNAJC12, DNM1L, DPAGT1, DPH5, DPY30, DPYSL3, DPYSL4, DR1, DRC4, DROSHA, DSE, DTL, DTWD1, DTX2, DUS3L, DUSP1, DUSP11, DUSP18, DUSP3, DUSP6, DUT, DVL2, DVL3, DYNLL1, DYNLL2, DYNLT2B, DYRK2, E4F1, ECD, ECI2, ECT2, EDC4, EDEM3, EEF1AKMT3, EEF1B2, EFNA1, EFNB2, EFNB3, EGR1, EHBP1, EHD1, EIF1, EIF3B, EIF4A2, EIF4ENIF1, EIF4G1, EIF4G2, ELOVL6, ELP2, ELP6, EML5, ENC1 (PMID 21179406)
- ENDOG, ENY2, EPAS1, EPHB4, EPM2AIP1, EPN2, ERCC3, ERF, ERRFI1, ESRRG, ETFRF1, ETS1, ETV5, EWSR1, EXD2, EXO1, EXOC4, EXOC7, EXOSC3, EXOSC8, EXOSC9, EXTL2, EXTL3, EZH2, FADD, FAM120A, FAM120B, FAM131A, FAM133B, TIMCC, RUMY4, SACK1D, TSLIG3A, FANCI, FANCL, FASTK, FBXL16, FBXO22, FBXO3, FBXO31, FBXO5, FEM1A, FEN1, FEZ1, FHL2, FHL3, FHOD1, FKBP14, FKBP3, FKBP4, FKRP, FKTN, FLII, FLRT3, FNBP4, FNDC5, FNTB, FOXC1, FOXJ2, FOXJ3, FOXN2, FOXN4, FOXO3, FOXRED2, FRAS1, FSD1, FSTL5, FTL, FUZ, FXR1, FYN, FYTTD1, FZD2, FZD7, GAB2, GADD45A, GALNT11, GALNT13, GART, GAS1, GATD1, GBA2, GCH1, GEM, GEMIN6, GET1, GFRA2, GFRA3, GGA3, GGH, GGPS1, GINS3, GJC1, GLCCI1, GLE1, GMCL1, GMDS, GMEB2, GMPPA, GMPPB, GMPR2, GNA12, GNAQ, GNE, GNG11, GNPTG, GNS, GOLM2, GON4L, GOT1, GPAM, GPHN, GPR162, GPRASP2, GPRIN1, GPSM1, GRAMD4, GRIN1, GRN, GSK3B, GSPT1, GSPT2, GSTT1, GTF2E1, GTF2E2, GTF2F1, GTF2I, GTF2IRD1, GTF2IRD2B, GTF3C1, GTPBP3, GTSF1, GUCY1A1, GYG1, H1-0, H1-2, H19, H2AC6, H2BC5, H3-3B, H4C3, HACD1, HACD2, HADH, HAT1, HAUS1, HAUS7, HAX1, HCCS, HCFC1 (PMID 21179406)
- HCN3, HDDC3, HEATR5B, HERC4, HERC5, HEY1, HIBADH, HIBCH, HINFP, HJURP, HLTF, HMGB3, HMGCS1, HMGN4, HMMR, HNRNPC, HNRNPK, HOXC4, HOXC6, HP1BP3, HPCAL4, HS1BP3, HS6ST2, HSCB, HSD17B11, HSD17B4, HSP90AA1, HSPA1A, HSPA1B, HSPA8, HSPB1, HSPD1, HSPE1, HSPH1, IBTK, ICA1, ICMT, ID2, ID3, IDH1, IDS, IFFO1, IFT27, IFT74, IGF2BP3, IGF2R, IGFBP3, IGFBP5, IGSF9, IK, IL10RB, IL11RA, IL18BP, ILF3, IMPA1, ING3, INPP5E, INPPL1, INSIG1, INSIG2, INSM2, INTS1, INTS10, INTS2, INTS6, IP6K1, IP6K2, IPO7, IQCK, IQSEC1, IRAK1, IRF2BP2, IRF9, IRS2, ISL1, ISOC1, ISY1, ITGB1BP1, ITGB5, ITM2C, ITSN1, JADE1, JMJD1C, JPH3, JPT1, JSRP1, JUN, JUP, KATNB1, KBTBD11, KBTBD7, KCNJ8, KCNMA1, KCNQ2, KCNT1, KCTD12, KCTD2, KCTD5, KCTD6, KDELR2, KIF15, KIF1A, KIF23, KIF2A, KIF3C, KLF11, KLF13, KLF6, KLHDC4, KLHDC8B, KLHL12, KLHL42, KLHL7, KLHL9, KLRG1, KMT2B, KMT5B, KPNA2, KRCC1, KRIT1, KRT10-AS1, L2HGDH, LAMA5, LAMP1, LAMTOR3, LANCL2, LARP4, LARP4B, LARP6, LARS2, LASP1, LDLR, LEPROTL1, LIN28B, LIX1L, LLGL1, LMAN2L, LMBR1, LMNA, LMNB1, LMO3, LPAR1, LRCH2, LRCH4, LRP3, LRP5, LRP5L, LRRC14, LRRC17, LRRC37B (PMID 21179406)
- LRRC45, LRRCC1, LRRN3, LRSAM1, LSM2, LTBP3, LTN1, LTO1, LUZP1, LYAR, LYPLAL1, LZIC, MACO1, MAN1B1, MAN2C1, MAOA, MAP1B, MAP1S, MAP2, MAP2K1, MAP3K1, MAP3K20, MAP3K4, MAPK8IP3, MAPRE2, MAPRE3, MAPT, MARCKSL1, MARK3, MAST1, MAST3, MAT2B, MATR3, MBD6, MBNL2, MCFD2, MCL1, MCM2, MCM3AP, MCM5, MCM7, MCM8, MCRS1, MCTS1, MCUR1, ME2, MED16, MED27, MED28, MED30, MEF2D, MEIS2, METAP2, METTL3, METTL5, MFAP1, MGAT1, MGAT4B, MGST2, MIDN, MIER1, MIGA2, MINPP1, MITD1, MIX23, MKKS, MMP11, MMUT, MND1, MNT, MORC2, MPC1, MRPL1, MRPL10, MRPL13, MRPL18, MRPL22, MRPL24, MRPL32, MRPL33, MRPL35, MRPL42, MRPL52, MRPL54, MRPL58, MRPS17, MRPS31, MRPS33, MRPS6, MSI2, MSL3, MSMO1, MSRB1, MT2A, MTAP, MTDH, MTERF3, MTHFD2, MTHFS, MTIF2, MTIF3, MTMR3, MTMR6, MTO1, MTREX, MTSS1, MTUS1, MTX2, MUTYH, MVB12B, MXRA7, MYADM, MYCN, MYH10, MYH9, MYL5, MYLIP, MYO9B, MYOZ3, MYT1, MZF1, NAB1, NACA4P, NAP1L1, NARS2, NBL1, NBPF1, NCALD, NCAM1, NCAPG, NCBP1, NCK1, NCKIPSD, NDC80, NDEL1, NDFIP2, NDRG3, NDRG4, NDST2, NEFL, NEK1, NELL1, NEU1, NFE2L2, NFKB1, NFKBIZ, NFYC, NGLY1, NHERF1, NIBAN2 (PMID 21179406)
- NIF3L1, NIP7, NIPA1, NISCH, NKIRAS1, NMD3, NME7, NMNAT2, NNT, NOC3L, NOL11, NOL4, NOL6, NOL8, NOMO2, NPC1, NPEPL1, NPFFR2, NPLOC4, NPTN, NR2F1, NRCAM, NRDC, NRSN1, NSF, NSFL1C, NSG1, NSL1, NSMCE1, NSUN4, NSUN5, NTHL1, NUDCD3, NUDT3, NUDT5, NUDT9, NUF2, NUMA1, NUMB, NUP107, NUP133, NUP37, NUP42, NUP43, OBI1, OCIAD2, OGA, OGFR, OIP5, OPN3, OPRL1, ORC2, ORC3, ORC5, OSBPL1A, OSBPL2, OSBPL7, OTUD6B, P2RY11, P3H1, P3H4, PAAF1, PAICS, PALS2, PANK1, PAQR3, PARD6A, PARL, PARP2, PATL1, PBK, PBX3, PCBP4, PCCA, PCDH18, PCF11, PCGF2, PCMT1, PDCD10, PDCD2, PDCD2L, PDCD7, PDCL, PDE12, PDE6D, PDE7A, PDGFRB, PDIA6, PDPK1, PDPR, PDS5A, PEX11B, PEX5, PFKFB3, PFKFB4, PFKP, PGAM1, PGAP3, PHF13, PHF14, PHF20L1, PHF23, PHGDH, PHIP, PHLDA1, PHLDB1, PHOX2A, PHOX2B, PHTF1, PHYH, PHYHIPL, PI4KA, PIAS1, PIF1, PIGF, PIGN, PIGP, PIGS, PIGW, PILRB, PIP5K1C, PIR, PISD, PJA1, PKIA, PKP4, PLA2G4B, PLAGL2, PLCXD1, PLD5, PLEKHG3, PLEKHM2, PLK4, PLPBP, PLPP7, PLPPR5, PLRG1, PLS3, PLXNA3, PLXNB1, PLXNB2, PMAIP1, PMEPA1, PMF1, PNMA1, PODXL, POFUT1, POFUT2, POGLUT1, POLA1 (PMID 21179406)
- POLB, POLDIP3, POLE2, POLM, POLR1D, POLR1H, POLR3A, POLR3H, POMT1, POPDC3, POTEKP, POTEM, PPA2, PPAT, PPFIBP1, PPHLN1, PPIC, PPM1A, PPM1B, PPM1D, PPM1G, PPM1M, PPP1R13B, PPP1R15A, PPP1R3C, PPP2R2A, PPP2R2C, PPP2R3C, PPP3CB, PPP3CC, PPP3R1, PPP4R3B, PPRC1, PRAME, PRDM8, PREB, PREPL, PRKCA, PRKCZ, PRKD2, PRKRIP1, PRMT5, PRMT6, PROX1, PRPF8, PRPS2, PRR16, PRR3, PRSS3, PRUNE1, PSMC4, PSMD14, PSME4, PSRC1, PTBP1, PTEN, PTGES3, PTH2R, PTP4A2, PTPN1, PTTG1, PTTG2, PUF60, PUS1, PWWP2B, PYGB, RAB10, RAB11FIP3, RAB23, RAB24, RABEP1, RABEPK, RABGAP1, RABGGTB, RAD21, RAD23B, RAD50, RAD51C, RAE1, RAI1, RALA, RAMAC, RANBP10, RAP1GAP2, RAP1GDS1, RAPGEF1, RASL11B, RASSF1, RASSF7, RB1, RBBP6, RBBP8, RBM12, RBM15, RBM18, RBM33, RBM38, RBM4, RBMS3, RCC1, RCC2, RDX, REPIN1, REXO1, REXO2, RFC4, RFLNB, RFX1, RGS12, RGS19, RGS4, RHBDD2, RHBDF1, RHBDF2, RHBDL2, RHOT1, RIDA, RIF1, RILPL1, RIMS3, RIMS4, RIOK2, RIPK2, RIPOR1, RMDN3, RMI1, RN7SK, RNASEH1, RNASEH2B, RNF112, RNF14, RNF145, RNF149, RNF150, RNF20, RNF24, RNF31, RNF4, RNF40, RNF44, RNGTT, RO60, RORB, RP9, RPAP2, RPAP3, RPE, RPIA, RPL9, RPP40 (PMID 21179406)
- RPRD1A, RPS27L, RPUSD3, RSBN1, RSBN1L, RSRC1, RTCA, RTN1, RUFY3, RUNDC1, RUNDC3A, RXYLT1, SAP130, SAP30, SAP30L, SAR1A, SAR1B, SARM1, SBF1, SCAMP1, SCARF2, SCN2A, SCOC, SCPEP1, SDC1, SDHAF3, SDHC, SDHD, SEC22C, SEC61A1, SECISBP2, SELENOI, SELENOO, SEMA4B, SEMA4D, SEMA4F, SEMA6A, SERTAD2, SETMAR, SEZ6L2, SF1, SGO1, SGO2, SGSH, SGSM2, SH2B3, SH3BGRL2, SH3BP5L, SHOX2, SHPK, SHQ1, SIAH1, SIN3A, SIPA1L2, SIRT1, SIRT5, SIX5, SKP2, SLC10A4, SLC11A2, SLC15A4, SLC16A12, SLC16A9, SLC18A1, SLC25A15, SLC25A26, SLC25A29, SLC25A42, SLC26A11, SLC26A6, SLC30A5, SLC35A1, SLC35A4, SLC35B3, SLC35D2, SLC35D3, SLC35E1, SLC35G2, SLC35H1, SLC39A10, SLC39A14, SLC41A1, SLC44A1, SLC52A2, SLC6A10P, SLC6A8, SLC7A1, SLC7A5, SLC9A1, SLF1, SLIT2, SLX4, SMARCA5, SMARCAL1, SMARCD1, SMC4, SMYD3, SNAP25, SNAPC4, SNCA, SNORA70, SNORD68, SNRNP200, SNRPA, SNUPN, SNURF, SNX2, SNX5, SON, SORCS1, SORD, SORT1, SOX11, SOX4, SP2, SP3, SPAST, SPATS2, SPC25, SPDL1, SPECC1L, SPEN, SPG11, SPG7, SPIN4, SPIRE1, SPOCK1, SPOP, SPRED2, SPRY1, SPRY2, SQLE, U2SURP, SRBD1, SRD5A1, SREK1, SRF, SRP9, SRPK1, SRRM2, SRRT, SRSF10, SRSF5, SRSF6, SRSF7, SSBP2, ST7, ST8SIA2, STAC, STAMBPL1 (PMID 21179406)
- STAT3, STK25, STK36, STK38, STK4, STK40, STN1, STOX2, STRADA, STRN3, STRN4, STT3A, STX12, STYXL1, SUB1, SUGP2, SUGT1, SULF2, SULT1A1, SULT1A3, SUOX, SUPT20H, SUPT5H, SV2A, SYBU, SYNCRIP, SYNE2, SYNPO2, SYT11, SYT4, TACC2, TAF12, TAF1A, TAF1B, TAF7, TAGLN2, TBC1D14, TBC1D2B, TBC1D31, TBPL1, TCEA2, TCEAL8, TCF12, TCF25, TCF3, TCFL5, TDRD7, TEAD4, TECR, TENM3, TENT4B, TERF1, TERF2, TESK1, TEX2, TFB1M, TFCP2, TFDP1, TFIP11, TFRC, TGDS, TGFB1I1, TGIF1, THAP10, THBS3, THOC1, THOC2, THOC3, THOC5, TIA1, TIAL1, TIAM2, TICAM1, TIMM9, TIPRL, TK1, TLCD3A, TM2D3, TM7SF3, TM9SF3, TMEM100, TMEM101, TMEM106B, TMEM106C, TMEM109, TMEM119, TMEM126B, TMEM158, TMEM169, TMEM185A, TMEM208, TMEM42, TMEM45A, TMEM60, TMEM79, TMEM87A, TMOD1, TMT1A, TMTC4, TMUB2, TMX1, TNC, TNFAIP1, TNFRSF19, TNFRSF1A, TNFSF14, TNK2, TNPO1, TNS3, TOMM40, TOP1P2, TOP2A, TOP3A, TP53BP2, TP53RK, TP53TG3, TPD52L2, TPM3, TPM4, TPR, TPST2, TRAM1, TRIB3, TRIM13, TRIM2, TRIM26, TRIM32, TRIM39, TRIM4, TRIM46, TRIM52, TRIO, TRIOBP, TRIP11, TRMT10C, TRMT11, TRO, TRRAP, TSC22D1, TSC22D2, TSHZ2, TSHZ3, TSKU, TSPAN18, TSPAN7, TTC1, TTC13, TTC14, TTC27, TTC32 (PMID 21179406)
- TTC4, TTC9C, TTK, TTYH3, TUB, TUBA1A, TUBB, TUT1, TWF2, TXNDC9, TXNRD1, TYMS, UBA6, UBAP2L, UBC, UBE2C, UBE2D3, UBE2G1, UBE2H, UBE2K, UBE2O, UBE2T, UBE2Z, UBE3C, UBFD1, UBL5, UBL7, UBN1, UBQLN1, UBTF, UBXN6, UCHL5, UCP2, UFSP2, UGDH, UGP2, UHRF1, ULK1, UNC50, UNC5A, UNG, UNK, UPF1, UPF2, UPF3B, UPRT, UQCC1, UQCRH, URGCP, USO1, USP1, USP14, USP21, USP24, USP33, USP42, UTP14A, UTP18, UTP6, VAMP1, VASH1, VASN, VCAM1, VCL, VGLL4, VHL, VKORC1L1, VPS37A, VPS37B, VPS37D, VPS39, VPS45, VSNL1, WASF3, WASH3P, WASHC3, WDR1, WDR12, WDR18, WDR33, WDR45, WDR5, WDR6, WDR90, WEE1, WFS1, WRAP73, XPO1, XPO6, XRN1, XYLT2, YIPF1, YPEL1, YRDC, YWHAB, YY1, ZBED4, ZBTB33, ZC3H15, ZC3HAV1, ZCCHC12, ZCCHC14, ZCCHC17, ZCCHC7, ZCCHC8, ZCCHC9, ZDHHC6, ZFHX3, ZFP3, ZFP90, ZFR, ZFYVE19, ZFYVE21, ZFYVE26, ZGPAT, ZMYM6, ZMYND19, ZNF106, ZNF133, ZNF142, ZNF16, ZNF189, ZNF207, ZNF212, ZNF22, ZNF234, ZNF239, ZNF248, ZNF260, ZNF271P, ZNF274, ZNF275, ZNF280C, ZNF282, ZNF3, ZNF302, ZNF319, ZNF32, ZNF324, NOAZFP, ZNF362, ZNF407, ZNF410, ZNF473, ZNF503, ZNF536, ZNF557, ZNF559, ZNF573, ZNF585A (PMID 21179406)
- ZNF594, ZNF618, ZNF652, ZNF672, ZNF746, ZNF789, ZNF830, ZRANB2, ZRSR2, ZSCAN9, ZSWIM4, ZWILCH, ZYX, ZZEF1 (PMID 21179406)

The compound results in increased phosphorylation of protein:
- MAPK1, MAPK3, SRC (PMID 21179406)

Interactions in context:
- Hydrogen Peroxide promotes the reaction [the compound results in increased phosphorylation of MAPK1 protein] (PMID 21179406)
- Hydrogen Peroxide promotes the reaction [the compound results in increased phosphorylation of MAPK3 protein] (PMID 21179406)
- Hydrogen Peroxide inhibits the reaction [the compound results in increased phosphorylation of SRC protein] (PMID 21179406)

Compound: beta-methylcholine (MeSH C044887)
